Nucleotide Salvage Pathway in Plasmodium berghei
Subsystem of iAM_Pb448, a genome-scale metabolic model of Plasmodium berghei. It holds 52 reactions and 34 genes.
The model file names no subsystems; reactions are grouped by the subsystem or pathway that their identifiers have in BiGG, VMH, KEGG or MetaCyc, so a group may be only a fragment of its pathway.

- AMP + ATP <=> 2 ADP in the cytosol. Adenylate kinase (EC 2.7.4.3), encoded by PBANKA_120720 or PBANKA_020280 or PBANKA_040430 or PBANKA_071390.
- ATP => CAMP + Diphosphate in the cytosol. Adenylate cyclase (EC 4.6.1.1), encoded by PBANKA_103750 or PBANKA_122760.
- CAMP + H2O => AMP + H+ in the cytosol. 3',5'-cyclic-nucleotide phosphodiesterase (EC 3.1.4.53, 3.1.4.17), encoded by PBANKA_141990 or PBANKA_133370 or PBANKA_141980 or PBANKA_145350.
- ATP + CMP <=> ADP + CDP in the cytosol. Cytidylate kinase (CMP) (EC 2.7.4.25, 2.7.4.14), encoded by PBANKA_020230.
- ATP + CDP <=> ADP + CTP in the cytosol. Nucleoside-diphosphate kinase (ATP:CDP) (EC 2.7.4.6), encoded by PBANKA_114240 or PBANKA_010440.
- CTP + H2O => CDP + H+ + Phosphate in the cytosol. Nucleoside-triphosphatase (CTP) (EC 3.6.1.5, 3.6.1.15), encoded by PBANKA_142130.
- CDP + Reduced thioredoxin => DCDP + H2O + Oxidized thioredoxin in the cytosol. Ribonucleoside-diphosphate reductase (CDP) (EC 1.17.4.1), encoded by PBANKA_061160 and PBANKA_103660 and PBANKA_121420 and (PBANKA_082630 or PBANKA_132090).
- ATP + DCMP <=> ADP + DCDP in the cytosol. Cytidylate kinase (dCMP) (EC 2.7.4.13, 2.7.4.14, 2.7.4.25), encoded by PBANKA_020230.
- ATP + DCDP <=> ADP + DCTP in the cytosol. Nucleoside-diphosphate kinase (ATP:dCDP) (EC 2.7.4.6), encoded by PBANKA_114240 or PBANKA_010440.
- DCTP + H2O + H+ => DUTP + Ammonium in the cytosol. DCTP deaminase (EC 3.5.4.13), encoded by PBANKA_136220.
- DUTP + H2O => DUMP + H+ + Diphosphate in the cytosol. DUTP diphosphatase (EC 3.6.1.-, 3.6.1.23, 3.6.1.9), encoded by PBANKA_092130.
- DUMP + 5,10-Methylenetetrahydrofolate => 7,8-Dihydrofolate + DTMP in the cytosol. Thymidylate synthase (EC 2.1.1.45), encoded by PBANKA_071930.
- ATP + DTMP <=> ADP + DTDP in the cytosol. DTMP kinase (EC 2.7.4.13, 2.7.4.12, 2.7.4.9), encoded by PBANKA_146420.
- ATP + DTDP <=> ADP + DTTP in the cytosol. Nucleoside-diphosphate kinase (ATP:dTDP) (EC 2.7.4.6), encoded by PBANKA_114240 or PBANKA_010440.
- ATP + DUMP <=> ADP + DUDP in the cytosol. Uridylate kinase (dUMP) (EC 2.7.4.13, 2.7.4.4, 2.7.4.9), encoded by PBANKA_146420.
- ATP + DUDP <=> ADP + DUTP in the cytosol. Nucleoside-diphosphate kinase (ATP:dUDP) (EC 2.7.4.6), encoded by PBANKA_010440 or PBANKA_114240.
- CDP + Glutaredoxin (reduced) => DCDP + Glutaredoxin (oxidized) + H2O in the cytosol. Ribonucleoside-diphosphate reductase (CDP) (glutaredoxin), encoded by PBANKA_103660 and PBANKA_061160 and PBANKA_040470 and PBANKA_121420.
- Deoxyadenosine + H2O + H+ => Deoxyinosine + Ammonium in the cytosol. Deoxyadenosine deaminase (EC 3.5.4.4), encoded by PBANKA_051360.
- Deoxyinosine + Phosphate <=> 2-Deoxy-D-ribose 1-phosphate + Hypoxanthine in the cytosol. Purine-nucleoside phosphorylase (Deoxyinosine) (EC 2.4.2.1, 2.4.2.4), encoded by PBANKA_111300.
- Deoxyguanosine + Phosphate <=> 2-Deoxy-D-ribose 1-phosphate + Guanine in the cytosol. Purine-nucleoside phosphorylase (Deoxyguanosine) (EC 2.4.2.1, 2.4.2.4), encoded by PBANKA_111300.
- Deoxyadenosine + Phosphate <=> 2-Deoxy-D-ribose 1-phosphate + Adenine in the cytosol. Purine-nucleoside phosphorylase (Deoxyadenosine) (EC 2.4.2.1), encoded by PBANKA_111300.
- Adenine + 5-Phospho-alpha-D-ribose 1-diphosphate <=> AMP + Diphosphate in the cytosol. Adenine phosphoribosyltransferase (EC 2.4.2.8, 2.4.2.7), no gene assigned.
- Guanine + 5-Phospho-alpha-D-ribose 1-diphosphate => GMP + Diphosphate in the cytosol. Guanine phosphoribosyltransferase (EC 2.4.2.8, 2.4.2.7, 2.4.2.22), encoded by PBANKA_121080.
- ATP + GMP <=> ADP + GDP in the cytosol. Guanylate kinase (GMP:ATP) (EC 2.7.4.8), encoded by PBANKA_082970 or PBANKA_146420.
- Guanosine + Phosphate <=> Guanine + Alpha-D-Ribose 1-phosphate in the cytosol. Purine-nucleoside phosphorylase (Guanosine) (EC 2.4.2.15, 2.4.2.1), encoded by PBANKA_111300.
- Inosine + Phosphate <=> Hypoxanthine + Alpha-D-Ribose 1-phosphate in the cytosol. Purine-nucleoside phosphorylase (Inosine) (EC 2.4.2.15, 2.4.2.1), encoded by PBANKA_111300.
- Hypoxanthine + 5-Phospho-alpha-D-ribose 1-diphosphate => IMP + Diphosphate in the cytosol. Hypoxanthine phosphoribosyltransferase (Hypoxanthine) (EC 2.4.2.8), encoded by PBANKA_121080.
- Phosphate + Uridine <=> Alpha-D-Ribose 1-phosphate + Uracil in the cytosol. Pyrimidine-nucleoside phosphorylase (uracil) (EC 2.4.2.3, 2.4.2.2), encoded by PBANKA_111300.
- Phosphate + Xanthosine <=> Alpha-D-Ribose 1-phosphate + Xanthine in the cytosol. Purine-nucleoside phosphorylase (Xanthosine) (EC 2.4.2.1, 2.4.2.-), encoded by PBANKA_111300.
- 5-Phospho-alpha-D-ribose 1-diphosphate + Xanthine => Diphosphate + Xanthosine 5'-phosphate in the cytosol. Xanthine phosphoribosyltransferase (EC 2.4.2.8, 2.4.2.22), encoded by PBANKA_121080.
- ATP + DAMP <=> ADP + DADP in the cytosol. Deoxyadenylate kinase (EC 2.7.4.11, 2.7.4.13, 2.7.4.3), encoded by PBANKA_120720 or PBANKA_020280 or PBANKA_040430 or PBANKA_071390.
- ATP + DADP <=> ADP + DATP in the cytosol. Nucleoside-diphosphate kinase (ATP:dADP) (EC 2.7.4.6), encoded by PBANKA_114240 or PBANKA_010440.
- GTP => 3',5'-Cyclic GMP + Diphosphate in the cytosol. Guanylate cyclase (EC 4.6.1.2, 4.6.1.1), encoded by PBANKA_113670 or PBANKA_091030.
- 3',5'-Cyclic GMP + H2O => GMP + H+ in the cytosol. 3',5'-cyclic-nucleotide phosphodiesterase (EC 3.1.4.35, 3.1.4.17), encoded by PBANKA_141990 or PBANKA_133370 or PBANKA_141980 or PBANKA_145350 or PBANKA_060790.
- ADP + H2O => AMP + H+ + Phosphate in the cytosol. Nucleoside diphosphatase  ADP (EC 3.6.1.5, 3.1.3.2, 3.6.1.9, 3.6.1.53, 3.6.1.15), encoded by PBANKA_142130.
- GDP + H2O => GMP + H+ + Phosphate in the cytosol. Nucleoside diphosphatase  GDP (EC 3.6.1.6, 3.6.1.5, 3.6.1.42), encoded by PBANKA_133740 or PBANKA_136190.
- ATP + GDP <=> ADP + GTP in the cytosol. Nucleoside-diphosphate kinase (ATP:GDP) (EC 2.7.4.6), encoded by PBANKA_010440 or PBANKA_114240.
- ATP + UDP <=> ADP + UTP in the cytosol. Nucleoside-diphosphate kinase (ATP:UDP) (EC 2.7.4.6), encoded by PBANKA_114240 or PBANKA_010440.
- ATP + H+ + Nicotinate D-ribonucleotide => Deamino-NAD+ + Diphosphate in the cytosol. Nicotinate-nucleotide adenylyltransferase (EC 2.7.7.18, 2.7.7.1), encoded by PBANKA_134280.
- AMP + H2O => Adenosine + Phosphate in the cytosol. 5'-nucleotidase (AMP) (EC 3.1.3.5), encoded by PBANKA_142130.
- Adenosine + H2O + H+ => Inosine + Ammonium in the cytosol. Adenosine deaminase (EC 3.5.4.4), encoded by PBANKA_051360.
- ATP + UMP <=> ADP + UDP in the cytosol. UMP kinase (EC 2.7.4.4, 2.7.4.22, 2.7.4.14), encoded by PBANKA_020230.
- ADPribose + H2O => AMP + 2 H+ + Alpha-D-Ribose 5-phosphate in the cytosol. ADPribose diphosphatase (EC 3.6.1.13), no gene assigned.
- ADP + Reduced thioredoxin => DADP + H2O + Oxidized thioredoxin in the cytosol. Ribonucleoside-diphosphate reductase (ADP) (EC 1.17.4.1), encoded by PBANKA_061160 and PBANKA_103660 and PBANKA_121420 and (PBANKA_082630 or PBANKA_132090).
- ADP + Glutaredoxin (reduced) => DADP + Glutaredoxin (oxidized) + H2O in the cytosol. Ribonucleoside-diphosphate reductase (ADP) (glutaredoxin), encoded by PBANKA_103660 and PBANKA_061160 and PBANKA_040470 and PBANKA_121420.
- GDP + Reduced thioredoxin => DGDP + H2O + Oxidized thioredoxin in the cytosol. Ribonucleoside-diphosphate reductase (GDP) (EC 1.17.4.1), encoded by PBANKA_061160 and PBANKA_103660 and PBANKA_121420 and (PBANKA_082630 or PBANKA_132090).
- ATP + DGMP <=> ADP + DGDP in the cytosol. Deoxyguanylate kinase (dGMP:ATP) (EC 2.7.4.13, 2.7.4.12, 2.7.4.8), encoded by PBANKA_082970 or PBANKA_146420.
- DGDP + H2O => DGMP + H+ + Phosphate in the cytosol. Nucleoside diphosphatase  dGDP (EC 3.1.3.5, 3.6.1.6), encoded by PBANKA_133740 or PBANKA_136190.
- ATP + DGDP <=> ADP + DGTP in the cytosol. Nucleoside-diphosphate kinase (ATP:dGDP) (EC 2.7.4.6), encoded by PBANKA_114240 or PBANKA_010440.
- GDP + Glutaredoxin (reduced) => DGDP + Glutaredoxin (oxidized) + H2O in the cytosol. Ribonucleoside-diphosphate reductase (GDP) (glutaredoxin), encoded by PBANKA_103660 and PBANKA_061160 and PBANKA_040470 and PBANKA_121420.
- Reduced thioredoxin + UDP => DUDP + H2O + Oxidized thioredoxin in the cytosol. Ribonucleoside-diphosphate reductase (UDP) (EC 1.17.4.1), encoded by PBANKA_061160 and PBANKA_103660 and PBANKA_121420 and (PBANKA_082630 or PBANKA_132090).
- Glutaredoxin (reduced) + UDP => DUDP + Glutaredoxin (oxidized) + H2O in the cytosol. Ribonucleoside-diphosphate reductase (UDP) (glutaredoxin), encoded by PBANKA_103660 and PBANKA_061160 and PBANKA_040470 and PBANKA_121420.